Reaction: S-Adenosyl-L-methionine + GTP <-> S-Adenosyl-L-homocysteine + m7GTP (SABIO-RK)

Encephalitozoon cuniculi: mRNA (guanine-N7-)-methyltransferase (EC 2.1.1.56), ABD1 (Q8SR66). Source: Encephalitozoon cuniculi mRNA cap (guanine N-7) methyltransferase: methyl acceptor specificity, inhibition BY S-adenosylmethionine analogs, and structure-guided mutational analysis (PMID 15760890).
  S-Adenosyl-L-methionine + GTP => S-Adenosyl-L-homocysteine + m7GTP; rate law Michaelis-Menten; recombinant; pH 7.5, 37 °C; concentration(unknown compound) 2.5e-06 M, Km(GTP) 0.001 M, concentration(GTP) 0 to 0.005 M, concentration(S-Adenosyl-L-methionine) 5.4e-06 M
  S-Adenosyl-L-methionine + GTP => S-Adenosyl-L-homocysteine + m7GTP
  S-Adenosyl-L-methionine + GTP => m7GTP + S-Adenosyl-L-homocysteine; inhibited by aza-AdoMet
  S-Adenosyl-L-methionine + GTP => S-Adenosyl-L-homocysteine + m7GTP; inhibited by Sinefungin
  GTP + S-Adenosyl-L-methionine => S-Adenosyl-L-homocysteine + m7GTP; inhibited by Carbocyclic aza-AdoMet
  S-Adenosyl-L-methionine + GTP => m7GTP + S-Adenosyl-L-homocysteine; rate law Michaelis-Menten; recombinant; pH 7.5, 37 °C; Km(S-Adenosyl-L-methionine) 2.5e-05 M, concentration(unknown compound) 2.5e-06 M